Organism: Methanocella arvoryzae (strain DSM 22066 / NBRC 105507 / MRE50)

Member: 2-phospho-L-lactate guanylyltransferase, gene cofC (UNCMA_22900), UniProt Q0W6V1, EC 2.7.7.68
  (2S)-2-phospholactate + GTP + H(+) = (2S)-lactyl-2-diphospho-5'-guanosine + diphosphate [RHEA:63424]
  Evidence for the pathway: by sequence model

Pathway: coenzyme F420 biosynthesis (cofactor biosynthesis) in Methanocella arvoryzae (strain DSM 22066 / NBRC 105507 / MRE50).
